PRKACB (protein kinase cAMP-activated catalytic subunit beta)
Homo sapiens, PhosphoSitePlus kinase-substrate dataset

Notation: residue and position, then seven residues on each side, with modifiable residues in lower case

Substrates (3):
- NGFR (nerve growth factor receptor): S303 PEGEKLHsDsGIsVD (in vivo and in vitro)
- SRSF2 (serine and arginine rich splicing factor 2): S121 GyGrRSRsPRRRRRs (in vivo); S171 RSARRsKsksSsVsR (in vivo); S128 sPRRRRRsRsRSRSR (in vivo); S130 RRRRRsRsRSRSRSR (in vivo)
- AQP2 (aquaporin 2): S256 REVRRRQsVELHsPQ (in vivo)
